matrix remodeling-associated protein 8
KEGG ortholog K24402
Symbol: MXRA8

[Pathways]
* Virion - Flavivirus and Alphavirus (map03264)

[Functional classification]
* KEGG Orthology (KO) > Brite Hierarchies > Protein families: genetic information processing > Membrane trafficking
* Membrane trafficking > Endocytosis > Clathrin-mediated endocytosis > Others

[Genes in model organisms]
* Homo sapiens (human): MXRA8
* Mus musculus (house mouse): Mxra8
* Rattus norvegicus (rat): Mxra8
* Danio rerio (zebrafish): mxra8b, mxra8a

[References]
* Yonezawa T et al. Limitrin, a novel immunoglobulin superfamily protein localized to glia limitans formed by astrocyte endfeet. Glia 44:190-204 (2003) PMID:14603461
